RPS6KA1 (Homo sapiens): relations recorded in PhosphoSitePlus

RPS6KA1 changes the state of CREB1 [PMID 1545823, 2052361, 2573431, 7551568, 7608156, 7798217 and 143 more]; RELA [PMID 9660950, 11027313, 11931769, 12230568, 12628924, 15516339 and 51 more].
RPS6KA1 controls phosphorylation of APAF1 [PMID 22246185]; ARHGAP31 [PMID 20071362, 22424773, 22617229, 23312004, 23749302, 23911959 and 7 more]; BAD [PMID 10558990, 10611223, 10976111, 11085518, 11577096, 11825565 and 73 more]; CARHSP1 [PMID 15302935, 15910284, 16083285, 16674116, 16964243, 18088087 and 46 more]; CCT2 [PMID 18212344, 19332537, 20068231, 20166139, 20736484, 21406692 and 6 more]; CDC25A [PMID 12676583, 21983960, 23708659, 24719451]; CDC25B [PMID 15128871, 16082213, 16861915, 21640712, 21983960, 22424773 and 9 more]; CDC25C [PMID 23708659]; CDC34 [PMID 27786305]; CHEK1 [PMID 12062056, 15107605, 15296723, 15710331, 17418864, 18669648 and 27 more]; CIC [PMID 18452278, 18669648, 20068231, 20363803, 20736484, 21087211 and 21 more]; CREB1 [PMID 1545823, 2052361, 2573431, 7551568, 7608156, 7798217 and 142 more]; DAPK1 [PMID 16213824, 21406692, 21983960, 24719451, 27251275, 31116076]; DEPTOR [PMID 19446321, 22017875, 22017876, 22017877, 35216969]; EEF2K [PMID 11500364, 12171600, 14709557, 15024086, 16858730, 19574224 and 9 more]; EIF4B [PMID 15071500, 16083285, 16674116, 16763566, 16964243, 17924679 and 37 more]; EPHA2 [PMID 17192257, 18578522, 18691976, 19369195, 19415658, 19573808 and 46 more]; ESR1 [PMID 7838153, 9337862, 9528769, 10949034, 11108261, 11139588 and 40 more]; FLNA [PMID 10775444, 12198493, 15024089, 15228085, 16442073, 18088087 and 55 more]; FOS [PMID 9920881, 11585927, 16055710, 19276368, 20068231, 23186163]; GMFB [PMID 9030586]; GSK3B [PMID 7980435, 8985174, 9722592, 10716737, 11035810, 11254732 and 341 more]; ITGB4 [PMID 15121854, 17615294, 19005215, 20870721, 24719451]; LCP1 [PMID 10446213, 16625055, 16636079, 17294403, 18452278, 19367720 and 33 more]; MAGI1 [PMID 21406692, 21983960, 22496350, 23312004, 27251275, 33304925].
RPS6KA1 controls phosphorylation of MAPK7 [PMID 12628002, 22267842, 27251275, 30132833, 30586719, 34619528]; METTL1 [PMID 15861136, 19276368, 21712546, 21983960, 22424773, 22496350 and 14 more]; MITF [PMID 7536655, 8695840, 9199364, 9440696, 9655813, 9660747 and 11 more]; MXD1 [PMID 18451027, 19526459]; NDRG2 [PMID 15461589, 18077418, 18510355, 18669648, 19413330, 19651622 and 31 more]; NFKBIA [PMID 7479976, 7739562, 7796813, 7878466, 8550590, 8649784 and 109 more]; NHERF1 [PMID 25492869, 26862730]; OSTF1 [PMID 17287340, 18088087, 18452278, 18669648, 19413330, 20058876 and 13 more]; PDCD4 [PMID 16357133, 16964243, 17053147, 17081983, 17287340, 18187866 and 47 more]; RANBP3 [PMID 17525332, 18280241, 18669648, 19276368, 19351860, 19413330 and 15 more]; RELA [PMID 9660950, 11027313, 11931769, 12230568, 12628924, 15516339 and 51 more]; REPS1 [PMID 18318008, 18707149, 19413330, 19651622, 19690332, 20071362 and 29 more]; RIOK2 [PMID 19369195, 21659604, 23749302, 34125833]; RPS6 [PMID 10748124, 11513750, 11940578, 12193593, 12438239, 12909616 and 196 more]; RPTOR [PMID 18220336, 18439900, 18669648, 18722121, 19276368, 19369195 and 30 more]; SENP2 [PMID 25689261]; SLC9A1 [PMID 10400637, 18088087, 18578522, 18669648, 18757828, 19664994 and 34 more]; SOS1 [PMID 16964243, 18669648, 19651622, 20363803, 21406692, 21712546 and 13 more]; TBC1D4 [PMID 11994271, 12637568, 16083285, 16880201, 16964243, 17130464 and 71 more]; TERF2IP [PMID 19276368, 19413330, 20815410, 27362937, 31045573, 31476350]; TSC2 [PMID 15342917, 15647351, 15963462, 19690332, 20068231, 20736484 and 10 more]; UBR5 [PMID 18669648, 19690332, 20736484, 21857030, 21924388, 21983960 and 7 more]; VASP [PMID 8182057, 14679200, 17082196, 18637808, 20463151, 20736484 and 4 more]; WWC1 [PMID 15302935, 18669648, 19276368, 20068231, 20071362, 20736484 and 13 more]; YBX1 [PMID 15806160, 17704806, 18452278, 18669648, 19036157, 19415658 and 36 more].
RPS6KA1 has its phosphorylation controlled by MAP3K8 [PMID 11583116, 11752053, 12134064, 12138104, 12522140, 12562765 and 72 more]; MAPK1 [PMID 8387505, 9430688, 11335727, 11532940, 11544482, 12832467 and 27 more]; MAPK3 [PMID 8387505, 9430688, 11335727, 11532940, 11544482, 11583116 and 81 more]; MAPKAPK2 [PMID 11583116, 11752053, 12134064, 12138104, 12522140, 12562765 and 72 more]; PDPK1 [PMID 10480933, 15647351, 17192257, 17494752, 18669648, 19276368 and 25 more].
RPS6KA1 has its state changed by PDPK1 [PMID 10480933, 15647351, 17192257, 17494752, 18669648, 19276368 and 25 more].